One subsystem of OptFlux repository model iCyn731, a genome-scale metabolic model of an organism that the file does not name: 1 reaction.
The model file names no subsystems; reactions are grouped by the subsystem or pathway that their identifiers have in BiGG, VMH, KEGG or MetaCyc, so a group may be only a fragment of its pathway.

reaction | equation | compartment | EC | gene rule | PMID
H2S transport via diffusion | H2S [periplasm] → H2S [cytosol] | several | - | - | -

Subsystem: Transport, periplasmatic